Text mining of the figure suggests these Homo sapiens genes: PDK1, LAT, MYC

Caption: Common oncogenic proteins in brain tumors like the PI3K-AKT pathway, MYC activation, alterations in p53 and mutations in isocitrate dehydrogenase 1 (IDH1) directly or indirectly influence TCA cycle-related, fatty acid or amino acid metabolism (depicted by bold red arrows). The oncometabolite D-2-hydroxyglutarate produced by the mutant IDH1 can be detected by MRS. MRS can also be used to detect the metabolism of hyperpolarized 13C-α-ketoglutarate to 13C- D-2-hydroxyglutarate. Acetate may be labeled with 11C for PET imaging or with 13C for MRS. Amino acids such as glutamine and methionine may be labeled with 18F or 11C for PET imaging.
Paper: Non-invasive metabolic imaging of brain tumors in the era of precision medicine. Michelle M. Kim, et al. Nat Rev Clin Oncol. ;13(12):725-739. PMC5115958, F2
Pathway figure: Non-invasive metabolic imaging of brain tumors in the era of precision medicine
